SynGO synapse annotation of Snx27
Organism: Mus musculus
Type: Gene Ontology causal activity model
Rationale: In cultured hippocampal neurons (17 div) transfected with GFP-tagged SNX27 sorting nexin-27 colocalizes with mCherry-PSD95 (Fig. 2A and Fig. 3 upper row) and not with the presynaptic marker synaptophysin (Fig. 2B). Co-immunoprecipitation with SNX27-antibody indicates interaction with GluA1 but not with GluA2 AMPA receptors (Fig. 8A). Suppl. fig. 2 shows colocalization of epitopes for anti-SNX27 antibody with GFP-SNX27 and mCherry-SNX27 fluorescence.. Experimental description: "Hippocampal neuronal cultures were prepared from P0 mouse pups", p. 11 GFP-SNX27 and mCherry SNX27 were generated by subcloning human SNX27 (Origene) into pEGFP-N1 or pmCherry-N1 (Clontech) using Bgl11 and BamH1. The source or generation of the antibody for targeting endogenous SNX27 is not described.

Annotated activities:
1. activity of Snx27 [cell-based assay, confocal microscopy, direct assay, immunodetection assay, over expression analysis: PMID 24458027]
   occurs in: postsynapse (part of glutamatergic synapse (part of hippocampal formation)) [PMID 24458027]

Gene products: Snx27